Pathway figure: Analysis of a phosphoproteomic perturbation dataset in PTMNavigator
Paper: PTMNavigator: interactive visualization of differentially regulated post-translational modifications in cellular signaling pathways. Julian Müller, et al. Nat Commun. 2025;16(NA). PMC11711753, F4
Text mining of the figure suggests these Homo sapiens genes: MTOR, EGFR, GRB2, IRS1, BRAF, RPTOR, TSC2, RHEB, EIF4E, TBC1D7, PDK1, RICTOR, RPS6, GSK3B, STMN1, MYC

Caption: A Edited screenshot from PTMNavigator showing an excerpt from the pathway diagram “mTOR Signaling Pathway - hsa04150” and the modified peptides significantly regulated by three of the drugs in Bekker-Jensen et al. Note that the authors added the node for EGFR. It is not part of the original pathway diagram but is known to interact with GRB2 and PI3K. The blue borders indicate kinases whose activity was significantly decreased (Score <−0.5, FDR < 0.1) according to KSEA analysis. Top: Lapatinib. Middle: Wortmannin. Bottom: Temsirolimus. B Edited screenshot from PTMNavigator showing an excerpt from the pathway diagram “MAPK signaling pathway - hsa04010” and the modified peptides regulated by two of the drugs in Bekker-Jensen et al. Regulated PTMs are colored by the size of the effect (Log2 Fold Change). Left: Cobimetinib. Right: Sorafenib. Source data are provided as a Source Data file
